EC 1.3.3.4: protoporphyrinogen oxidase (BRENDA) (part 4 of 11)

Protein in Nicotiana tabacum: studied in [Lermontova 1997, Heinemann 2007, Yang 2013a, Hao 2013a, Liang 2021, Zhang 2020, Wang 2021b]; cv. Samsun NN, 2 isozymes in chloroplasts and mitochondria [Watanabe 2002]; PPXII (O24164) (isozyme PPO1 and PPO2) [Koch 2004]; PPXI (O24163) [Lermontova 2006]; PPXII (O24164) [Yang 2013b, Zuo 2016, Wang 2016, Hao 2013b]
Reaction and mechanism in Nicotiana tabacum: protoporphyrinogen IX + 3 O2 = protoporphyrin IX + 3 H2O2 (reaction mechanism and active site structure) [Koch 2004]; protoporphyrinogen IX + 3 O2 = protoporphyrin IX + 3 H2O2 (reaction scheme involving FAD, overview) [Wang 2016]; protoporphyrinogen IX + 3 O2 = protoporphyrin IX + 3 H2O2 (reaction and substrate recognition mechanisms, conformational analysis based on molecular docking, molecular dynamics (MD) simulation, molecular mechanic/Poisson-Boltzmann surface area (MM/PBSA) calculations, umbrella sampling MD simulations, and potential of mean force (PMF) calculations, overview) [Hao 2013b]
Natural substrates and products in Nicotiana tabacum: protoporphyrinogen-IX + 3 O2 -> protoporphyrin-IX + 3 H2O2 (penultimate step of heme and chlorophyll biosynthesis) [Lermontova 1997]; protoporphyrinogen-IX + 3 O2 -> protoporphyrin-IX + 3 H2O2 [Watanabe 2002]; the enzyme might be complexed in vivo with the ferrochelatase for substrate channeling [Koch 2004]; protoporphyrinogen-IX + 3 O2 -> protoporphyrin-IX + 3 H2O2 (enzyme deficiency causes variegate porphyria, bringing about e.g. light-sensitivity of human skin) [Koch 2004]; protoporphyrinogen IX + 3 O2 -> protoporphyrin IX + 3 H2O2 [Yang 2013a, Hao 2013a, Yang 2013b, Wang 2016, Hao 2013b, Liang 2021, Zhang 2020, Wang 2021b]
Substrates and products in Nicotiana tabacum: protoporphyrinogen-IX + 3 O2 -> protoporphyrin-IX + 3 H2O2 [Lermontova 1997, Koch 2004, Heinemann 2007, Lermontova 2006]; protoporphyrinogen-IX + 3 O2 => protoporphyrin-IX + 3 H2O2 [Heinemann 2007]; development of a binding model for the protogen substrate protoporphyrinogen IX through extensive computational simulations, analysis of essential active site residues (protogen surrounded by R98, F172, A174, G175, T176, F353, L356, F392, and FAD in tobacco mtPPO) and mechanism of substrate recognition, docking uses the crystal structure of Nicotiana tabacum mitochondrial PPO enzyme and of the human PPO enzyme, overview [Hao 2013b]
Cofactors in Nicotiana tabacum: FAD [Watanabe 2002, Koch 2004, Yang 2013a, Yang 2013b, Zuo 2016, Zhang 2020]; flavin (dependent) [Heinemann 2007]; FAD (enzyme interaction structure, overview) [Hao 2013a]; FAD (modeling of binding structure, overview) [Wang 2016]; FAD (binding structure analysis through molecular docking using the crystal structure of Nicotiana tabacum mitochondrial PPO enzyme, overview) [Hao 2013b]
Inhibitors (-) in Nicotiana tabacum: acifluorfen [Lermontova 1997, Yang 2013b]; 5-[2-chloro-4-(trifluoromethyl)phenoxyl]-2-nitrobenzoic acid (transgenic YZI-1S cells show a 150fold greater resistance to the inhibitor compared to wild-type cells, inhibition of mitochondrial and chloroplastic isozymes) [Watanabe 2002]; 4-bromo-3-(5'-carboxy-4'-chloro-2'-fluoro-phenyl)-1-methyl-5-trifluoromethyl-pyrazol [Koch 2004]; acifluoren (light-dependent peroxidizing diphenyl ether herbicide) [Koch 2004]; acifluorfen (necrotic leaf lesions visible within the first hours of light exposure) [Lermontova 2006]; antisense RNA expression inhibits the formation of PPOX I in transgenic plants [Lermontova 2006]; 1-[2-(allylthio)-6-bromobenzothiazol-5-yl]-3-methyl-4-difluoromethyl-1H-1,2,4-triazol-5(4H)-one [Yang 2013a]; 1-[2-(allylthio)-6-chlorobenzothiazol-5-yl]-3-methyl-4-difluoromethyl-1H-1,2,4-triazol-5(4H)-one [Yang 2013a]; 1-[2-(allylthio)-6-fluorobenzothiazol-5-yl]-3-methyl-4-difluoromethyl-1H-1,2,4-triazol-5(4H)-one [Yang 2013a]; 1-[2-(butylthio)-6-chlorobenzothiazol-5-yl]-3-methyl-4-difluoromethyl-1H-1,2,4-triazol-5(4H)-one [Yang 2013a]; 1-[2-(butylthio)-6-fluorobenzothiazol-5-yl]-3-methyl-4-difluoromethyl-1H-1,2,4-triazol-5(4H)-one [Yang 2013a]; 1-[6-chloro-2-(methylthio)benzothiazol-5-yl]-3-methyl-4-difluoromethyl-1H-1,2,4-triazol-5(4H)-one [Yang 2013a]; 1-[6-chloro-2-(propylthio)benzothiazol-5-yl]-3-methyl-4-difluoromethyl-1H-1,2,4-triazol-5(4H)-one [Yang 2013a]; 1-[6-fluoro-2-(methylthio)benzothiazol-5-yl]-3-methyl-4-difluoromethyl-1H-1,2,4-triazol-5(4H)-one [Yang 2013a]; 1-[6-fluoro-2-(propylthio)benzothiazol-5-yl]-3-methyl-4-difluoromethyl-1H-1,2,4-triazol-5(4H)-one [Yang 2013a]; 2-[5-(4-difluoromethyl-3-methyl-5-oxo-4,5-dihydro-1,2,4-triazol-1-yl)-6-fluorobenzothiazol-2-ylthio]acetic acid [Yang 2013a]; 2-[5-(4-difluoromethyl-3-methyl-5-oxo-4,5-dihydro-1,2,4-triazol-1-yl)-6-fluorobenzothiazol-2-ylthio]propanoic acid [Yang 2013a]; 2-[6-bromo-2-(prop-2-en-1-ylsulfanyl)-1,3-benzothiazol-5-yl]-4-(difluoromethyl)-5-methyl-2,4-dihydro-3H-1,2,4-triazol-3-one [Yang 2013a]; 2-[6-chloro-5-(4-difluoromethyl-3-methyl-5-oxo-4,5-dihydro-1,2,4-triazol-1-yl)benzothiazol-2-ylthio]acetic acid [Yang 2013a]; 2-[6-chloro-5-(4-difluoromethyl-3-methyl-5-oxo-4,5-dihydro-1,2,4-triazol-1-yl)benzothiazol-2-ylthio]propanoic acid [Yang 2013a]; 3-[5-[4-difluoromethyl-3-methyl-5-oxo-4,5-dihydro-1,2,4-triazol-1-yl]-6-fluorobenzothiazol-2-ylthio]propanoic acid [Yang 2013a]; 3-[6-chloro-5-[4-difluoromethyl-3-methyl-5-oxo-4,5-dihydro-1,2,4-triazol-1-yl]benzothiazol-2-ylthio]propanoic acid [Yang 2013a]
Inhibitors (-) in Nicotiana tabacum: ethyl 1-[5-[4-difluoromethyl-3-methyl-5-oxo-4,5-dihydro-1,2,4-triazol-1-yl]-6-fluoro benzothiazol-2-ylthio]acetate [Yang 2013a]; ethyl 1-[5-[4-difluoromethyl-3-methyl-5-oxo-4,5-dihydro-1,2,4-triazol-1-yl]-6-fluoro benzothiazol-2-ylthio]propanoate [Yang 2013a]; ethyl 1-[6-bromo-5-[4-difluoromethyl-3-methyl-5-oxo-4,5-dihydro-1,2,4-triazol-1-yl] benzothiazol-2-ylthio]acetate [Yang 2013a]; ethyl 1-[6-chloro-5-[4-difluoromethyl-3-methyl-5-oxo-4,5-dihydro-1,2,4-triazol-1-yl] benzothiazol-2-ylthio]acetate [Yang 2013a]; ethyl 1-[6-chloro-5-[4-difluoromethyl-3-methyl-5-oxo-4,5-dihydro-1,2,4-triazol-1-yl] benzothiazol-2-ylthio]propanoate [Yang 2013a]; methyl 1-[6-chloro-5-[4-difluoromethyl-3-methyl-5-oxo-4,5-dihydro-1,2,4-triazol-1-yl] benzothiazol-2-ylthio]acetate [Yang 2013a]; methyl 2-[5-(4-difluoromethyl-3-methyl-5-oxo-4,5-dihydro-1,2,4-triazol-1-yl)-6-fluoro benzothiazol-2-ylthio]acetate [Yang 2013a]; design and synthesis of 1-(benzothiazol-5-yl)-1H-1,2,4-triazol-5-ones as protoporphyrinogen oxidase inhibitors, structure-activity relationships, computational simulations and binding free energy calculations, and herbicidal activities of the compounds against weeds, overview. The substituents, e.g. F, Cl, and Br, on position 2 affect the bioactive conformation of inhibitors. No inhibition by S-6-chloro-5-[4-difluoromethyl-3-methyl-5-oxo-4,5-dihydro-1,2,4-triazol-1-yl]benzothiazol-2-yl O-methyl carbonothioate and S-6-chloro-5-[4-difluoromethyl-3-methyl-5-oxo-4,5-dihydro-1,2,4-triazol-1-yl]benzothiazol-2-yl O-ethyl carbonothioate [Yang 2013a]; S-5-[4-difluoromethyl-3-methyl-5-oxo-4,5-dihydro-1,2,4-triazol-1-yl]-6-fluorobenzothiazol-2-yl O-ethyl carbonothioate [Yang 2013a]; S-5-[4-difluoromethyl-3-methyl-5-oxo-4,5-dihydro-1,2,4-triazol-1-yl]-6-fluorobenzothiazol-2-yl O-methyl carbonothioate [Yang 2013a]; S-6-chloro-5-[4-difluoromethyl-3-methyl-5-oxo-4,5-dihydro-1,2,4-triazol-1-yl]benzothiazol-2-yl O-ethyl carbonothioate [Yang 2013a]; S-6-chloro-5-[4-difluoromethyl-3-methyl-5-oxo-4,5-dihydro-1,2,4-triazol-1-yl]benzothiazol-2-yl O-methyl carbonothioate [Yang 2013a]; sulfentrazone [Yang 2013a, Zuo 2016, Liang 2021]; mechanism of substrate recognition and feedback inhibition of protoporphyrinogen oxidase, overview [Hao 2013a]; 1-nitro-4-phenoxybenzene [Yang 2013b]; 2-chloro-4-[4-[chloro(difluoro)methyl]-3-[(prop-2-yn-1-yl)oxy]phenyl]furan-3-carboxamide [Yang 2013b]; 2-chloro-4-[4-[chloro(difluoro)methyl]phenyl]furan-3-carbonyl chloride [Yang 2013b]
Inhibitors (-) in Nicotiana tabacum: 2-chloro-4-[4-[chloro(difluoro)methyl]phenyl]furan-3-carboxamide [Yang 2013b]; 2-[5-[2-chloro-4-(trifluoromethyl)phenoxy]-2-nitrophenoxy]furan [Yang 2013b]; 5-[2-chloro-5-(trifluoromethyl)phenoxy]-2-nitrobenzoic acid [Yang 2013b]; benzofluorfen [Yang 2013b]; ethyl 2-[5-[2-chloro-4-(trifluoromethyl)phenoxy]-2-nitrophenoxy]propanoate [Yang 2013b]; ethyl N-(2-bromo-4-[4-[chloro(difluoro)methyl]phenyl]furan-3-carbonyl)alaninate [Yang 2013b]; ethyl N-(2-chloro-4-[4-[chloro(difluoro)methyl]phenyl]furan-3-carbonyl)alaninate [Yang 2013b]; fluorodifen [Yang 2013b]; fomesafen [Yang 2013b]; lactofen [Yang 2013b, Liang 2021]; methyl 2-chloro-5-[2-chloro-4-(trifluoromethyl)phenoxy]benzoate [Yang 2013b]; methyl 4-[4-[chloro(difluoro)methyl]phenyl]-2-(trifluoromethyl)furan-3-carboxylate [Yang 2013b]; methyl 5-[2-chloro-4-(trifluoromethyl)benzene-1-sulfinyl]-2-nitrobenzoate [Yang 2013b]; methyl 5-[2-chloro-4-(trifluoromethyl)benzene-1-sulfonyl]-2-nitrobenzoate [Yang 2013b]; methyl 5-[2-chloro-5-(trifluoromethyl)phenoxy]-2-nitrobenzoate [Yang 2013b]; methyl 5-[[2-chloro-4-(trifluoromethyl)phenyl]sulfanyl]-2-nitrobenzoate [Yang 2013b]; methyl [[(E)-(1-[5-[2-chloro-4-(trifluoromethyl)phenoxy]-2-nitrophenyl]ethylidene)amino]oxy]acetate [Yang 2013b]; protoporphyrinogen oxidase is one of the most significant targets for a large family of inhibitors that may be used as herbicide, bactericide, fungicide, or photosensitizing activator to treat cancer through photodynamic therapy (PDT). Molecular docking and comparative molecular field analysis (CoMFA), a three-dimensional quantitative structure-activity relationship technique, are combined in a multistep framework for identifying important factor contributing to activity of PPO inhibitors, the crystal structure of tobacco mitochondrial PPO (mtPPO) is used as template, and all compounds are docked into the enzyme active site, 3D-QSAR model for PPO inhibition activity, overview [Yang 2013b]; N2-(5-[[4-chloro-1-methyl-5-(trifluoromethyl)-1H-pyrazol-3-yl]oxy]-2-nitrophenyl)-N-methylleucinamide [Yang 2013b]; N2-(5-[[4-chloro-1-methyl-5-(trifluoromethyl)-1H-pyrazol-3-yl]oxy]-2-nitrophenyl)-N-methylnorleucinamide [Yang 2013b]; nitrofen [Yang 2013b]; nitrofluorfen [Yang 2013b]; oxyfluorfen [Yang 2013b]; [[(E)-(1-[5-[2-chloro-4-(trifluoromethyl)phenoxy]-2-nitrophenyl]ethylidene)amino]oxy]acetic acid [Yang 2013b]; 3-[6-bromo-2-[(2-oxopentyl)sulfanyl]-1,3-benzothiazol-5-yl]-1-methyl-6-(trifluoromethyl)pyrimidine-2,4(1H,3H)-dione [Zuo 2016]
Inhibitors (-) in Nicotiana tabacum: 3-[6-bromo-2-[(3-methyl-2-oxobutyl)sulfanyl]-1,3-benzothiazol-5-yl]-1-methyl-6-(trifluoromethyl)pyrimidine-2,4(1H,3H)-dione [Zuo 2016]; 3-[6-bromo-2-[(prop-2-yn-1-yl)sulfanyl]-1,3-benzothiazol-5-yl]-1-methyl-6-(trifluoromethyl)pyrimidine-2,4(1H,3H)-dione [Zuo 2016]; 3-[6-chloro-2-[(2-oxopentyl)sulfanyl]-1,3-benzothiazol-5-yl]-1-methyl-6-(trifluoromethyl)pyrimidine-2,4(1H,3H)-dione [Zuo 2016]; 3-[6-chloro-2-[(3-methyl-2-oxobutyl)sulfanyl]-1,3-benzothiazol-5-yl]-1-methyl-6-(trifluoromethyl)pyrimidine-2,4(1H,3H)-dione [Zuo 2016]; 3-[6-chloro-2-[(prop-2-yn-1-yl)sulfanyl]-1,3-benzothiazol-5-yl]-1-methyl-6-(trifluoromethyl)pyrimidine-2,4(1H,3H)-dione [Zuo 2016]; 3-[6-fluoro-2-[(2-oxopentyl)sulfanyl]-1,3-benzothiazol-5-yl]-1-methyl-6-(trifluoromethyl)pyrimidine-2,4(1H,3H)-dione [Zuo 2016]; 3-[6-fluoro-2-[(3-methyl-2-oxobutyl)sulfanyl]-1,3-benzothiazol-5-yl]-1-methyl-6-(trifluoromethyl)pyrimidine-2,4(1H,3H)-dione [Zuo 2016]; 3-[6-fluoro-2-[(prop-2-en-1-yl)sulfanyl]-1,3-benzothiazol-5-yl]-1-methyl-6-(trifluoromethyl)pyrimidine-2,4(1H,3H)-dione [Zuo 2016]; 3-[6-fluoro-2-[(prop-2-yn-1-yl)sulfanyl]-1,3-benzothiazol-5-yl]-1-methyl-6-(trifluoromethyl)pyrimidine-2,4(1H,3H)-dione [Zuo 2016]; ethyl ([6-bromo-5-[3-methyl-2,6-dioxo-4-(trifluoromethyl)-3,6-dihydropyrimidin-1(2H)-yl]-1,3-benzothiazol-2-yl]sulfanyl)acetate [Zuo 2016]; ethyl ([6-chloro-5-[3-methyl-2,6-dioxo-4-(trifluoromethyl)-3,6-dihydropyrimidin-1(2H)-yl]-1,3-benzothiazol-2-yl]sulfanyl)acetate [Zuo 2016]; ethyl ([6-fluoro-5-[3-methyl-2,6-dioxo-4-(trifluoromethyl)-3,6-dihydropyrimidin-1(2H)-yl]-1,3-benzothiazol-2-yl]sulfanyl)acetate [Zuo 2016]; ethyl 2-([6-bromo-5-[3-methyl-2,6-dioxo-4-(trifluoromethyl)-3,6-dihydropyrimidin-1(2H)-yl]-1,3-benzothiazol-2-yl]sulfanyl)-2-methylpropanoate [Zuo 2016]; ethyl 2-([6-bromo-5-[3-methyl-2,6-dioxo-4-(trifluoromethyl)-3,6-dihydropyrimidin-1(2H)-yl]-1,3-benzothiazol-2-yl]sulfanyl)propanoate [Zuo 2016]; ethyl 2-([6-chloro-5-[3-methyl-2,6-dioxo-4-(trifluoromethyl)-3,6-dihydropyrimidin-1(2H)-yl]-1,3-benzothiazol-2-yl]sulfanyl)-2-methylpropanoate [Zuo 2016]; ethyl 2-([6-chloro-5-[3-methyl-2,6-dioxo-4-(trifluoromethyl)-3,6-dihydropyrimidin-1(2H)-yl]-1,3-benzothiazol-2-yl]sulfanyl)propanoate [Zuo 2016]; ethyl 2-([6-fluoro-5-[3-methyl-2,6-dioxo-4-(trifluoromethyl)-3,6-dihydropyrimidin-1(2H)-yl]-1,3-benzothiazol-2-yl]sulfanyl)-2-methylpropanoate [Zuo 2016]; ethyl 2-([6-fluoro-5-[3-methyl-2,6-dioxo-4-(trifluoromethyl)-3,6-dihydropyrimidin-1(2H)-yl]-1,3-benzothiazol-2-yl]sulfanyl)propanoate [Zuo 2016]
Inhibitors (-) in Nicotiana tabacum: ethyl 3-([6-bromo-5-[3-methyl-2,6-dioxo-4-(trifluoromethyl)-3,6-dihydropyrimidin-1(2H)-yl]-1,3-benzothiazol-2-yl]sulfanyl)propanoate [Zuo 2016]; ethyl 3-([6-chloro-5-[3-methyl-2,6-dioxo-4-(trifluoromethyl)-3,6-dihydropyrimidin-1(2H)-yl]-1,3-benzothiazol-2-yl]sulfanyl)propanoate [Zuo 2016]; ethyl 3-([6-fluoro-5-[3-methyl-2,6-dioxo-4-(trifluoromethyl)-3,6-dihydropyrimidin-1(2H)-yl]-1,3-benzothiazol-2-yl]sulfanyl)propanoate [Zuo 2016]; ethyl 4-([6-bromo-5-[3-methyl-2,6-dioxo-4-(trifluoromethyl)-3,6-dihydropyrimidin-1(2H)-yl]-1,3-benzothiazol-2-yl]sulfanyl)butanoate [Zuo 2016]; ethyl 4-([6-chloro-5-[3-methyl-2,6-dioxo-4-(trifluoromethyl)-3,6-dihydropyrimidin-1(2H)-yl]-1,3-benzothiazol-2-yl]sulfanyl)butanoate [Zuo 2016]; ethyl 4-([6-fluoro-5-[3-methyl-2,6-dioxo-4-(trifluoromethyl)-3,6-dihydropyrimidin-1(2H)-yl]-1,3-benzothiazol-2-yl]sulfanyl)butanoate [Zuo 2016]; methyl ([6-bromo-5-[3-methyl-2,6-dioxo-4-(trifluoromethyl)-3,6-dihydropyrimidin-1(2H)-yl]-1,3-benzothiazol-2-yl]sulfanyl)acetate [Zuo 2016]; methyl ([6-chloro-5-[3-methyl-2,6-dioxo-4-(trifluoromethyl)-3,6-dihydropyrimidin-1(2H)-yl]-1,3-benzothiazol-2-yl]sulfanyl)acetate [Zuo 2016]; methyl ([6-fluoro-5-[3-methyl-2,6-dioxo-4-(trifluoromethyl)-3,6-dihydropyrimidin-1(2H)-yl]-1,3-benzothiazol-2-yl]sulfanyl)acetate [Zuo 2016]; methyl 2-([6-bromo-5-[3-methyl-2,6-dioxo-4-(trifluoromethyl)-3,6-dihydropyrimidin-1(2H)-yl]-1,3-benzothiazol-2-yl]sulfanyl)propanoate [Zuo 2016]; methyl 2-([6-chloro-5-[3-methyl-2,6-dioxo-4-(trifluoromethyl)-3,6-dihydropyrimidin-1(2H)-yl]-1,3-benzothiazol-2-yl]sulfanyl)propanoate [Zuo 2016]; methyl 2-([6-fluoro-5-[3-methyl-2,6-dioxo-4-(trifluoromethyl)-3,6-dihydropyrimidin-1(2H)-yl]-1,3-benzothiazol-2-yl]sulfanyl)propanoate [Zuo 2016]; synthesis, herbicidal activity, and quantitative structureactivity relationship of N-benzothiazolyl-pyrimidine-2,4-diones as protoporphyrinogen oxidase inhibitors, overview [Zuo 2016]; O-ethyl S-[6-fluoro-5-[3-methyl-2,6-dioxo-4-(trifluoromethyl)-3,6-dihydropyrimidin-1(2H)-yl]-1,3-benzothiazol-2-yl] carbonothioate [Zuo 2016]; S-[6-bromo-5-[3-methyl-2,6-dioxo-4-(trifluoromethyl)-3,6-dihydropyrimidin-1(2H)-yl]-1,3-benzothiazol-2-yl] O-ethyl carbonothioate [Zuo 2016]; S-[6-chloro-5-[3-methyl-2,6-dioxo-4-(trifluoromethyl)-3,6-dihydropyrimidin-1(2H)-yl]-1,3-benzothiazol-2-yl] O-ethyl carbonothioate [Zuo 2016]; S-[6-chloro-5-[3-methyl-2,6-dioxo-4-(trifluoromethyl)-3,6-dihydropyrimidin-1(2H)-yl]-1,3-benzothiazol-2-yl] O-methyl carbonothioate [Zuo 2016]
Inhibitors (-) in Nicotiana tabacum: S-[6-fluoro-5-[3-methyl-2,6-dioxo-4-(trifluoromethyl)-3,6-dihydropyrimidin-1(2H)-yl]-1,3-benzothiazol-2-yl] O-methyl carbonothioate [Zuo 2016]; saflufenacil [Zuo 2016, Liang 2021, Wang 2021b]; analysis of the mechanism of substrate recognition and feedback inhibition of protoporphyrinogen oxidase, overview [Hao 2013b]; 1-(allyloxy)-1-oxopropan-2-yl 2-chloro-4-fluoro-5-(4-oxo-5,6,7,8-tetrahydroquinazolin-3(4H)-yl)benzoate [Liang 2021]; 1-(tert-butoxy)-1-oxopropan-2-yl 2-chloro-4-fluoro-5-(4-oxo-5,6,7,8-tetrahydroquinazolin-3(4H)-yl)benzoate [Liang 2021]; 1-ethoxy-1-oxopropan-2-yl 2-chloro-4-fluoro-5-(4-oxo-5,6,7,8-tetrahydroquinazolin-3(4H)-yl)benzoate [Liang 2021]; 1-oxo-1-(prop-2-yn-1-yloxy)propan-2-yl 2-chloro-4-fluoro-5-(4-oxo-5,6,7,8-tetrahydroquinazolin-3(4H)-yl)benzoate [Liang 2021]; 2-(allyloxy)-2-oxoethyl 2-chloro-4-fluoro-5-(4-oxo-5,6,7,8-tetrahydroquinazolin-3(4H)-yl)benzoate [Liang 2021]; 2-(tert-butoxy)-2-oxoethyl 2-chloro-4-fluoro-5-(4-oxo-5,6,7,8-tetrahydroquinazolin-3(4H)-yl)benzoate [Liang 2021]; 2-chloro-N-(cyanomethyl)-4-fluoro-5-(4-oxo-5,6,7,8-tetrahydroquinazolin-3(4H)-yl)benzenesulfonamide [Liang 2021]; 2-ethoxy-2-oxoethyl 2-chloro-4-fluoro-5-(4-oxo-5,6,7,8-tetrahydroquinazolin-3(4H)-yl)benzoate [Liang 2021]; 2-oxo-2-(prop-2-yn-1-yloxy)ethyl 2-chloro-4-fluoro-5-(4-oxo-5,6,7,8-tetrahydroquinazolin-3(4H)-yl)benzoate [Liang 2021]; allyl 2-chloro-4-fluoro-5-(4-oxo-5,6,7,8-tetrahydroquinazolin-3(4H)-yl)benzoate [Liang 2021]; bencarbazone [Liang 2021]; benzyl 2-chloro-4-fluoro-5-(4-oxo-5,6,7,8-tetrahydroquinazolin-3(4H)-yl)benzoate [Liang 2021]; bifenox [Liang 2021]; butafenacil [Liang 2021]; butyl 2-chloro-4-fluoro-5-(4-oxo-5,6,7,8-tetrahydroquinazolin-3(4H)-yl)benzoate [Liang 2021]; ethoxyfen-ethyl [Liang 2021]; ethyl ((2-chloro-4-fluoro-5-(4-oxo-5,6,7,8-tetrahydroquinazolin-3(4H)-yl)phenyl)sulfonyl)alaninate [Liang 2021]; ethyl ((2-chloro-4-fluoro-5-(4-oxo-5,6,7,8-tetrahydroquinazolin-3(4H)-yl)phenyl)sulfonyl)glycinate [Liang 2021]; ethyl 2-chloro-4-fluoro-5-(4-oxo-5,6,7,8-tetrahydroquinazolin-3(4H)-yl)benzoate [Liang 2021]; fluazolate [Liang 2021]; flumioxazin [Liang 2021]; fluoroglycofen-ethyl [Liang 2021]; formesafen [Liang 2021]; halosafen [Liang 2021]; isopropyl 2-chloro-4-fluoro-5-(4-oxo-5,6,7,8-tetrahydroquinazolin-3(4H)-yl)benzoate [Liang 2021]; methyl ((2-chloro-4-fluoro-5-(4-oxo-5,6,7,8-tetrahydroquinazolin-3(4H)-yl)phenyl)sulfonyl)glycinate [Liang 2021]; methyl 2-chloro-4-fluoro-5-(4-oxo-5,6,7,8-tetrahydroquinazolin-3(4H)-yl)benzoate [Liang 2021]
Inhibitors (-) in Nicotiana tabacum: profluazol [Liang 2021]; prop-2-yn-1-yl 2-chloro-4-fluoro-5-(4-oxo-5,6,7,8-tetrahydroquinazolin-3(4H)-yl)benzoate [Liang 2021]; propyl 2-chloro-4-fluoro-5-(4-oxo-5,6,7,8-tetrahydroquinazolin-3(4H)-yl)benzoate [Liang 2021]; tert-butyl((2-chloro-4-fluoro-5-(4-oxo-5,6,7,8-tetrahydroquinazolin-3(4H)-yl)phenyl)sulfonyl)glycinate [Liang 2021]; (3-[2-chloro-4-fluoro-5-[(Z)-(3-oxotetrahydro[1,3,4]thiadiazolo[3,4-a]pyridazin-1-ylidene)amino]phenyl]-5-methyl-4,5-dihydro-1,2-oxazol-5-yl)methyl acetate [Zhang 2020]; (3Z)-3-[[4-chloro-2-fluoro-5-(3a,4,6,6a-tetrahydrofuro[3,4-d][1,2]oxazol-3-yl)phenyl]imino]tetrahydro[1,3,4]thiadiazolo[3,4-a]pyridazin-1-one [Zhang 2020]; (3Z)-3-[[4-chloro-2-fluoro-5-(3a,5,6,6a-tetrahydrofuro[2,3-d][1,2]oxazol-3-yl)phenyl]imino]tetrahydro[1,3,4]thiadiazolo[3,4-a]pyridazin-1-one [Zhang 2020]; (3Z)-3-[[4-chloro-2-fluoro-5-(5-propanoyl-4,5-dihydro-1,2-oxazol-3-yl)phenyl]imino]tetrahydro[1,3,4]thiadiazolo[3,4-a]pyridazin-1-one [Zhang 2020]; (3Z)-3-[[4-chloro-5-(5-ethyl-5-methyl-4,5-dihydro-1,2-oxazol-3-yl)-2-fluorophenyl]imino]tetrahydro[1,3,4]thiadiazolo[3,4-a]pyridazin-1-one [Zhang 2020]; (4-bromophenyl)methyl 3-[2-chloro-4-fluoro-5-[(Z)-(3-oxotetrahydro-1H,3H-[1,3,4]thiadiazolo[3,4-a]pyridazin-1-ylidene)amino]phenyl]-5-methyl-4,5-dihydro-1,2-oxazole-5-carboxylate [Zhang 2020]; (4-chlorophenyl)methyl 3-[2-chloro-4-fluoro-5-[(Z)-(3-oxotetrahydro-1H,3H-[1,3,4]thiadiazolo[3,4-a]pyridazin-1-ylidene)amino]phenyl]-5-methyl-4,5-dihydro-1,2-oxazole-5-carboxylate [Zhang 2020]; (4-fluorophenyl)methyl 3-[2-chloro-4-fluoro-5-[(Z)-(3-oxotetrahydro-1H,3H-[1,3,4]thiadiazolo[3,4-a]pyridazin-1-ylidene)amino]phenyl]-5-methyl-4,5-dihydro-1,2-oxazole-5-carboxylate [Zhang 2020]; (4-methylphenyl)methyl 3-[2-chloro-4-fluoro-5-[(Z)-(3-oxotetrahydro-1H,3H-[1,3,4]thiadiazolo[3,4-a]pyridazin-1-ylidene)amino]phenyl]-5-methyl-4,5-dihydro-1,2-oxazole-5-carboxylate [Zhang 2020]; 1-ethoxy-1-oxopropan-2-yl 3-[2-chloro-4-fluoro-5-[(Z)-(3-oxotetrahydro-1H,3H-[1,3,4]thiadiazolo[3,4-a]pyridazin-1-ylidene)amino]phenyl]-5-methyl-4,5-dihydro-1,2-oxazole-5-carboxylate [Zhang 2020]; 2-ethoxy-1,1-difluoro-2-oxoethyl 3-[2-chloro-4-fluoro-5-[(Z)-(3-oxotetrahydro-1H,3H-[1,3,4]thiadiazolo[3,4-a]pyridazin-1-ylidene)amino]phenyl]-5-methyl-4,5-dihydro-1,2-oxazole-5-carboxylate [Zhang 2020]; 2-ethoxy-2-oxoethyl 3-[2-chloro-4-fluoro-5-[(Z)-(3-oxotetrahydro-1H,3H-[1,3,4]thiadiazolo[3,4-a]pyridazin-1-ylidene)amino]phenyl]-5-methyl-4,5-dihydro-1,2-oxazole-5-carboxylate [Zhang 2020]
Inhibitors (-) in Nicotiana tabacum: 2-fluoroethyl 3-[2-chloro-4-fluoro-5-[(Z)-(3-oxotetrahydro[1,3,4]thiadiazolo[3,4-a]pyridazin-1-ylidene)amino]phenyl]-5-methyl-4,5-dihydro-1,2-oxazole-5-carboxylate [Zhang 2020]; 3-fluoropropyl 3-[2-chloro-4-fluoro-5-[(Z)-(3-oxotetrahydro-1H,3H-[1,3,4]thiadiazolo[3,4-a]pyridazin-1-ylidene)amino]phenyl]-5-methyl-4,5-dihydro-1,2-oxazole-5-carboxylate [Zhang 2020]; 3-methylbut-2-en-1-yl 3-[2-chloro-4-fluoro-5-[(Z)-(3-oxotetrahydro-1H,3H-[1,3,4]thiadiazolo[3,4-a]pyridazin-1-ylidene)amino]phenyl]-5-methyl-4,5-dihydro-1,2-oxazole-5-carboxylate [Zhang 2020]; 3-[2-chloro-4-fluoro-5-[(Z)-(3-oxotetrahydro-1H,3H-[1,3,4]thiadiazolo[3,4-a]pyridazin-1-ylidene)amino]phenyl]-5-methyl-N-(propan-2-yl)-4,5-dihydro-1,2-oxazole-5-carboxamide [Zhang 2020]; 3-[2-chloro-4-fluoro-5-[(Z)-(3-oxotetrahydro-1H,3H-[1,3,4]thiadiazolo[3,4-a]pyridazin-1-ylidene)amino]phenyl]-5-methyl-N-([[methyl(propan-2-yl)amino]oxy]sulfinyl)-4,5-dihydro-1,2-oxazole-5-carboxamide [Zhang 2020]; 3-[2-chloro-4-fluoro-5-[(Z)-(3-oxotetrahydro-1H,3H-[1,3,4]thiadiazolo[3,4-a]pyridazin-1-ylidene)amino]phenyl]-5-methyl-N-propyl-4,5-dihydro-1,2-oxazole-5-carboxamide [Zhang 2020]; 3-[2-chloro-4-fluoro-5-[(Z)-(3-oxotetrahydro-1H,3H-[1,3,4]thiadiazolo[3,4-a]pyridazin-1-ylidene)amino]phenyl]-N-ethyl-5-methyl-4,5-dihydro-1,2-oxazole-5-carboxamide [Zhang 2020]; 3-[2-chloro-4-fluoro-5-[(Z)-(3-oxotetrahydro[1,3,4]thiadiazolo[3,4-a]pyridazin-1-ylidene)amino]phenyl]-N,5-dimethyl-4,5-dihydro-1,2-oxazole-5-carboxamide [Zhang 2020]; benzyl 3-[2-chloro-4-fluoro-5-[(Z)-(3-oxotetrahydro-1H,3H-[1,3,4]thiadiazolo[3,4-a]pyridazin-1-ylidene)amino]phenyl]-5-methyl-4,5-dihydro-1,2-oxazole-5-carboxylate [Zhang 2020]; butyl 3-[2-chloro-4-fluoro-5-[(Z)-(3-oxotetrahydro-1H,3H-[1,3,4]thiadiazolo[3,4-a]pyridazin-1-ylidene)amino]phenyl]-5-methyl-4,5-dihydro-1,2-oxazole-5-carboxylate [Zhang 2020]; cyclobutylmethyl 3-[2-chloro-4-fluoro-5-[(Z)-(3-oxotetrahydro-1H,3H-[1,3,4]thiadiazolo[3,4-a]pyridazin-1-ylidene)amino]phenyl]-5-methyl-4,5-dihydro-1,2-oxazole-5-carboxylate [Zhang 2020]; cyclohexylmethyl 3-[2-chloro-4-fluoro-5-[(Z)-(3-oxotetrahydro-1H,3H-[1,3,4]thiadiazolo[3,4-a]pyridazin-1-ylidene)amino]phenyl]-5-methyl-4,5-dihydro-1,2-oxazole-5-carboxylate [Zhang 2020]; cyclopentylmethyl 3-[2-chloro-4-fluoro-5-[(Z)-(3-oxotetrahydro-1H,3H-[1,3,4]thiadiazolo[3,4-a]pyridazin-1-ylidene)amino]phenyl]-5-methyl-4,5-dihydro-1,2-oxazole-5-carboxylate [Zhang 2020]; cyclopropylmethyl 3-[2-chloro-4-fluoro-5-[(Z)-(3-oxotetrahydro-1H,3H-[1,3,4]thiadiazolo[3,4-a]pyridazin-1-ylidene)amino]phenyl]-5-methyl-4,5-dihydro-1,2-oxazole-5-carboxylate [Zhang 2020]
Inhibitors (-) in Nicotiana tabacum: ethyl 3-[2-chloro-4-fluoro-5-(1-oxo-3-thioxotetrahydro-1H-[1,2,4]triazolo[1,2-a]pyridazin-2(3H)-yl)phenyl]-5-methyl-4,5-dihydro-1,2-oxazole-5-carboxylate [Zhang 2020]; ethyl 3-[2-chloro-4-fluoro-5-[(Z)-(3-oxotetrahydro[1,3,4]thiadiazolo[3,4-a]pyridazin-1-ylidene)amino]phenyl]-5-methyl-4,5-dihydro-1,2-oxazole-5-carboxylate [Zhang 2020]; fluthiacet-methyl [Zhang 2020]; methyl 3-[2-chloro-4-fluoro-5-[(Z)-(3-oxotetrahydro[1,3,4]thiadiazolo[3,4-a]pyridazin-1-ylidene)amino]phenyl]-5-methyl-4,5-dihydro-1,2-oxazole-5-carboxylate [Zhang 2020]; N-butyl-3-[2-chloro-4-fluoro-5-[(Z)-(3-oxotetrahydro-1H,3H-[1,3,4]thiadiazolo[3,4-a]pyridazin-1-ylidene)amino]phenyl]-5-methyl-4,5-dihydro-1,2-oxazole-5-carboxamide [Zhang 2020]; prop-2-en-1-yl 3-[2-chloro-4-fluoro-5-[(Z)-(3-oxotetrahydro-1H,3H-[1,3,4]thiadiazolo[3,4-a]pyridazin-1-ylidene)amino]phenyl]-5-methyl-4,5-dihydro-1,2-oxazole-5-carboxylate [Zhang 2020]; prop-2-yn-1-yl 3-[2-chloro-4-fluoro-5-[(Z)-(3-oxotetrahydro[1,3,4]thiadiazolo[3,4-a]pyridazin-1-ylidene)amino]phenyl]-5-methyl-4,5-dihydro-1,2-oxazole-5-carboxylate [Zhang 2020]; propan-2-yl 3-[2-chloro-4-fluoro-5-[(Z)-(3-oxotetrahydro-1H,3H-[1,3,4]thiadiazolo[3,4-a]pyridazin-1-ylidene)amino]phenyl]-5-methyl-4,5-dihydro-1,2-oxazole-5-carboxylate [Zhang 2020]; propyl 3-[2-chloro-4-fluoro-5-[(Z)-(3-oxotetrahydro-1H,3H-[1,3,4]thiadiazolo[3,4-a]pyridazin-1-ylidene)amino]phenyl]-5-methyl-4,5-dihydro-1,2-oxazole-5-carboxylate [Zhang 2020]; [4-(trifluoromethyl)phenyl]methyl 3-[2-chloro-4-fluoro-5-[(Z)-(3-oxotetrahydro-1H,3H-[1,3,4]thiadiazolo[3,4-a]pyridazin-1-ylidene)amino]phenyl]-5-methyl-4,5-dihydro-1,2-oxazole-5-carboxylate [Zhang 2020]; 2-chloroethyl 2-[[([2-chloro-4-fluoro-5-[3-methyl-2,6-dioxo-4-(trifluoromethyl)-3,6-dihydropyrimidin-1(2H)-yl]phenyl]amino)methyl]sulfanyl]propanoate [Wang 2021b]; 2-ethoxy-2-oxoethyl [([2-chloro-4-fluoro-5-[3-methyl-2,6-dioxo-4-(trifluoromethyl)-3,6-dihydropyrimidin-1(2H)-yl]anilino]methyl)sulfanyl]acetate [Wang 2021b]; 2-methoxy-2-oxoethyl [[([2-chloro-4-fluoro-5-[3-methyl-2,6-dioxo-4-(trifluoromethyl)-3,6-dihydropyrimidin-1(2H)-yl]phenyl]amino)methyl]sulfanyl]acetate [Wang 2021b]; 2-[[([2-chloro-4-fluoro-5-[3-methyl-2,6-dioxo-4-(trifluoromethyl)-3,6-dihydropyrimidin-1(2H)-yl]phenyl]amino)methyl]sulfanyl]-N-(prop-2-yn-1-yl)acetamide [Wang 2021b]; 2-[[([2-chloro-4-fluoro-5-[3-methyl-2,6-dioxo-4-(trifluoromethyl)-3,6-dihydropyrimidin-1(2H)-yl]phenyl]amino)methyl]sulfanyl]-N-ethylacetamide [Wang 2021b]; 2-[[([2-chloro-4-fluoro-5-[3-methyl-2,6-dioxo-4-(trifluoromethyl)-3,6-dihydropyrimidin-1(2H)-yl]phenyl]amino)methyl]sulfanyl]-N-ethylpropanamide [Wang 2021b]
Inhibitors (-) in Nicotiana tabacum: 2-[[([2-chloro-4-fluoro-5-[3-methyl-2,6-dioxo-4-(trifluoromethyl)-3,6-dihydropyrimidin-1(2H)-yl]phenyl]amino)methyl]sulfanyl]-N-methylacetamide [Wang 2021b]; 2-[[([2-chloro-4-fluoro-5-[3-methyl-2,6-dioxo-4-(trifluoromethyl)-3,6-dihydropyrimidin-1(2H)-yl]phenyl]amino)methyl]sulfanyl]-N-methylpropanamide [Wang 2021b]; 2-[[([2-chloro-4-fluoro-5-[3-methyl-2,6-dioxo-4-(trifluoromethyl)-3,6-dihydropyrimidin-1(2H)-yl]phenyl]amino)methyl]sulfanyl]-N-propylacetamide [Wang 2021b]; 2-[[([2-chloro-4-fluoro-5-[3-methyl-2,6-dioxo-4-(trifluoromethyl)-3,6-dihydropyrimidin-1(2H)-yl]phenyl]amino)methyl]sulfanyl]propanoic acid [Wang 2021b]; 3-[4-chloro-2-fluoro-5-([[(5-methoxy-2-oxohexyl)sulfanyl]methyl]amino)phenyl]-1-methyl-6-(trifluoromethyl)pyrimidine-2,4(1H,3H)-dione [Wang 2021b]; butyl [([2,4-dichloro-5-[3-methyl-2,6-dioxo-4-(trifluoromethyl)-3,6-dihydropyrimidin-1(2H)-yl]anilino]methyl)sulfanyl]acetate [Wang 2021b]; butyl [([2-chloro-4-fluoro-5-[3-methyl-2,6-dioxo-4-(trifluoromethyl)-3,6-dihydropyrimidin-1(2H)-yl]anilino]methyl)sulfanyl]acetate [Wang 2021b]; butyl [([2-chloro-5-[3-methyl-2,6-dioxo-4-(trifluoromethyl)-3,6-dihydropyrimidin-1(2H)-yl]anilino]methyl)sulfanyl]acetate [Wang 2021b]; butyl [([4-bromo-2-chloro-5-[3-methyl-2,6-dioxo-4-(trifluoromethyl)-3,6-dihydropyrimidin-1(2H)-yl]anilino]methyl)sulfanyl]acetate [Wang 2021b]; ethyl 2-((((2-chloro-4-fluoro-5-(3-methyl-2,6-dioxo-4-(trifluoromethyl)-3,6-dihydropyrimidin-1(2H)-yl)phenyl)amino)methyl)thio)acetate [Wang 2021b]; ethyl 2-[[([2-chloro-4-fluoro-5-[3-methyl-2,6-dioxo-4-(trifluoromethyl)-3,6-dihydropyrimidin-1(2H)-yl]phenyl]amino)methyl]sulfanyl]propanoate [Wang 2021b]; ethyl N-[2-[([2-chloro-4-fluoro-5-[3-methyl-2,6-dioxo-4-(trifluoromethyl)-3,6-dihydropyrimidin-1(2H)-yl]anilino]methyl)sulfanyl]propanoyl]glycinate [Wang 2021b]; ethyl N-[[([2-chloro-4-fluoro-5-[3-methyl-2,6-dioxo-4-(trifluoromethyl)-3,6-dihydropyrimidin-1(2H)-yl]anilino]methyl)sulfanyl]acetyl]glycinate [Wang 2021b]; ethyl [[([2,4-dichloro-5-[3-methyl-2,6-dioxo-4-(trifluoromethyl)-3,6-dihydropyrimidin-1(2H)-yl]phenyl]amino)methyl]sulfanyl]acetate [Wang 2021b]; ethyl [[([2-chloro-5-[3-methyl-2,6-dioxo-4-(trifluoromethyl)-3,6-dihydropyrimidin-1(2H)-yl]phenyl]amino)methyl]sulfanyl]acetate [Wang 2021b]; ethyl [[([4-bromo-2-chloro-5-[3-methyl-2,6-dioxo-4-(trifluoromethyl)-3,6-dihydropyrimidin-1(2H)-yl]phenyl]amino)methyl]sulfanyl]acetate [Wang 2021b]; methyl 2-[[([2-chloro-4-fluoro-5-[3-methyl-2,6-dioxo-4-(trifluoromethyl)-3,6-dihydropyrimidin-1(2H)-yl]phenyl]amino)methyl]sulfanyl]propanoate [Wang 2021b]
Inhibitors (-) in Nicotiana tabacum: methyl N-[2-[([2-chloro-4-fluoro-5-[3-methyl-2,6-dioxo-4-(trifluoromethyl)-3,6-dihydropyrimidin-1(2H)-yl]anilino]methyl)sulfanyl]propanoyl]-?-alaninate [Wang 2021b]; methyl N-[[([2-chloro-4-fluoro-5-[3-methyl-2,6-dioxo-4-(trifluoromethyl)-3,6-dihydropyrimidin-1(2H)-yl]anilino]methyl)sulfanyl]acetyl]-?-alaninate [Wang 2021b]; methyl [([[([2-chloro-4-fluoro-5-[3-methyl-2,6-dioxo-4-(trifluoromethyl)-3,6-dihydropyrimidin-1(2H)-yl]phenyl]amino)methyl]sulfanyl]acetyl)amino]acetate [Wang 2021b]; methyl [[([2,4-dichloro-5-[3-methyl-2,6-dioxo-4-(trifluoromethyl)-3,6-dihydropyrimidin-1(2H)-yl]phenyl]amino)methyl]sulfanyl]acetate [Wang 2021b]; methyl [[([2-chloro-4-fluoro-5-[3-methyl-2,6-dioxo-4-(trifluoromethyl)-3,6-dihydropyrimidin-1(2H)-yl]phenyl]amino)methyl]sulfanyl]acetate [Wang 2021b]; methyl [[([2-chloro-5-[3-methyl-2,6-dioxo-4-(trifluoromethyl)-3,6-dihydropyrimidin-1(2H)-yl]phenyl]amino)methyl]sulfanyl]acetate [Wang 2021b]; methyl [[([4-bromo-2-chloro-5-[3-methyl-2,6-dioxo-4-(trifluoromethyl)-3,6-dihydropyrimidin-1(2H)-yl]phenyl]amino)methyl]sulfanyl]acetate [Wang 2021b]; prop-2-en-1-yl [[([2-chloro-4-fluoro-5-[3-methyl-2,6-dioxo-4-(trifluoromethyl)-3,6-dihydropyrimidin-1(2H)-yl]phenyl]amino)methyl]sulfanyl]acetate [Wang 2021b]; prop-2-yn-1-yl [([2-chloro-4-fluoro-5-[3-methyl-2,6-dioxo-4-(trifluoromethyl)-3,6-dihydropyrimidin-1(2H)-yl]anilino]methyl)sulfanyl]acetate [Wang 2021b]; propan-2-yl 2-[([2-chloro-4-fluoro-5-[3-methyl-2,6-dioxo-4-(trifluoromethyl)-3,6-dihydropyrimidin-1(2H)-yl]anilino]methyl)sulfanyl]propanoate [Wang 2021b]; propyl [[([2,4-dichloro-5-[3-methyl-2,6-dioxo-4-(trifluoromethyl)-3,6-dihydropyrimidin-1(2H)-yl]phenyl]amino)methyl]sulfanyl]acetate [Wang 2021b]; propyl [[([2-chloro-4-fluoro-5-[3-methyl-2,6-dioxo-4-(trifluoromethyl)-3,6-dihydropyrimidin-1(2H)-yl]phenyl]amino)methyl]sulfanyl]acetate [Wang 2021b]; propyl [[([2-chloro-5-[3-methyl-2,6-dioxo-4-(trifluoromethyl)-3,6-dihydropyrimidin-1(2H)-yl]phenyl]amino)methyl]sulfanyl]acetate [Wang 2021b]; propyl [[([4-bromo-2-chloro-5-[3-methyl-2,6-dioxo-4-(trifluoromethyl)-3,6-dihydropyrimidin-1(2H)-yl]phenyl]amino)methyl]sulfanyl]acetate [Wang 2021b]; [[([2,4-dichloro-5-[3-methyl-2,6-dioxo-4-(trifluoromethyl)-3,6-dihydropyrimidin-1(2H)-yl]phenyl]amino)methyl]sulfanyl]acetic acid [Wang 2021b]; [[([2-chloro-4-fluoro-5-[3-methyl-2,6-dioxo-4-(trifluoromethyl)-3,6-dihydropyrimidin-1(2H)-yl]phenyl]amino)methyl]sulfanyl]acetic acid [Wang 2021b]; [[([2-chloro-5-[3-methyl-2,6-dioxo-4-(trifluoromethyl)-3,6-dihydropyrimidin-1(2H)-yl]phenyl]amino)methyl]sulfanyl]acetic acid [Wang 2021b]
Inhibitors (-) in Nicotiana tabacum: [[([4-bromo-2-chloro-5-[3-methyl-2,6-dioxo-4-(trifluoromethyl)-3,6-dihydropyrimidin-1(2H)-yl]phenyl]amino)methyl]sulfanyl]acetic acid [Wang 2021b]
Ki in Nicotiana tabacum: 0.00003 mM for sulfentrazone (pH 7.5, 22°C, recombinant enzyme) [Yang 2013a]; 0.00006 mM for ethyl 1-[5-[4-difluoromethyl-3-methyl-5-oxo-4,5-dihydro-1,2,4-triazol-1-yl]-6-fluoro benzothiazol-2-ylthio]acetate (pH 7.5, 22°C, recombinant enzyme) [Yang 2013a]; 0.0002 mM for 1-[2-(allylthio)-6-fluorobenzothiazol-5-yl]-3-methyl-4-difluoromethyl-1H-1,2,4-triazol-5(4H)-one (pH 7.5, 22°C, recombinant enzyme) [Yang 2013a]; 0.00021 mM for 1-[2-(butylthio)-6-fluorobenzothiazol-5-yl]-3-methyl-4-difluoromethyl-1H-1,2,4-triazol-5(4H)-one (pH 7.5, 22°C, recombinant enzyme) [Yang 2013a]; 0.00024 mM for ethyl 1-[5-[4-difluoromethyl-3-methyl-5-oxo-4,5-dihydro-1,2,4-triazol-1-yl]-6-fluoro benzothiazol-2-ylthio]propanoate (pH 7.5, 22°C, recombinant enzyme) [Yang 2013a]; 0.00029 mM for S-5-[4-difluoromethyl-3-methyl-5-oxo-4,5-dihydro-1,2,4-triazol-1-yl]-6-fluorobenzothiazol-2-yl O-methyl carbonothioate (pH 7.5, 22°C, recombinant enzyme) [Yang 2013a]; 0.0003 mM for 1-[6-fluoro-2-(propylthio)benzothiazol-5-yl]-3-methyl-4-difluoromethyl-1H-1,2,4-triazol-5(4H)-one (pH 7.5, 22°C, recombinant enzyme) [Yang 2013a]; 0.00051 mM for 1-[6-fluoro-2-(methylthio)benzothiazol-5-yl]-3-methyl-4-difluoromethyl-1H-1,2,4-triazol-5(4H)-one (pH 7.5, 22°C, recombinant enzyme) [Yang 2013a]; 0.00058 mM for S-5-[4-difluoromethyl-3-methyl-5-oxo-4,5-dihydro-1,2,4-triazol-1-yl]-6-fluorobenzothiazol-2-yl O-ethyl carbonothioate (pH 7.5, 22°C, recombinant enzyme) [Yang 2013a]; 0.00108 mM for methyl 2-[5-(4-difluoromethyl-3-methyl-5-oxo-4,5-dihydro-1,2,4-triazol-1-yl)-6-fluoro benzothiazol-2-ylthio]acetate (pH 7.5, 22°C, recombinant enzyme) [Yang 2013a]; 0.00121 mM for 2-[5-(4-difluoromethyl-3-methyl-5-oxo-4,5-dihydro-1,2,4-triazol-1-yl)-6-fluorobenzothiazol-2-ylthio]propanoic acid (pH 7.5, 22°C, recombinant enzyme) [Yang 2013a]; 0.00137 mM for ethyl 1-[6-chloro-5-[4-difluoromethyl-3-methyl-5-oxo-4,5-dihydro-1,2,4-triazol-1-yl] benzothiazol-2-ylthio]acetate (pH 7.5, 22°C, recombinant enzyme) [Yang 2013a]; 0.00152 mM for 2-[5-(4-difluoromethyl-3-methyl-5-oxo-4,5-dihydro-1,2,4-triazol-1-yl)-6-fluorobenzothiazol-2-ylthio]acetic acid (pH 7.5, 22°C, recombinant enzyme) [Yang 2013a]; 0.00167 mM for 3-[5-[4-difluoromethyl-3-methyl-5-oxo-4,5-dihydro-1,2,4-triazol-1-yl]-6-fluorobenzothiazol-2-ylthio]propanoic acid (pH 7.5, 22°C, recombinant enzyme) [Yang 2013a]; 0.00201 mM for 1-[6-chloro-2-(propylthio)benzothiazol-5-yl]-3-methyl-4-difluoromethyl-1H-1,2,4-triazol-5(4H)-one (pH 7.5, 22°C, recombinant enzyme) [Yang 2013a]

References:
[Lermontova 1997] Lermontova, I.; Kruse, E.; Mock, H.P.; Grimm, B. Cloning and characterization of a plastidal and a mitochondrial isoform of tobacco protoporphyrinogen IX oxidase (1997), Proc. Natl. Acad. Sci. USA, 94, 8895-8900.
[Watanabe 2002] Watanabe, N.; Takayama, S.; Yoshida, S.; Isogai, A.; Che, F.S. Resistance to protoporphyrinogen oxidase-inhibiting compound S23142 from overproduction of mitochondrial protoporphyrinogen oxidase by gene amplification in photomixotrophic tobacco cells (2002), Biosci. Biotechnol. Biochem., 66, 1799-1805.
[Koch 2004] Koch, M.; Breithaupt, C.; Kiefersauer, R.; Freigang, J.; Huber, R.; Messerschmidt, A. Crystal structure of protoporphyrinogen IX oxidase: a key enzyme in haem and chlorophyll biosynthesis (2004), EMBO J., 23, 1720-1728.
[Heinemann 2007] Heinemann, I.U.; Diekmann, N.; Masoumi, A.; Koch, M.; Messerschmidt, A.; Jahn, M.; Jahn, D. Functional definition of the tobacco protoporphyrinogen IX oxidase substrate binding site (2007), Biochem. J., 402, 575-580.
[Lermontova 2006] Lermontova, I.; Grimm, B. Reduced activity of plastid protoporphyrinogen oxidase causes attenuated photodynamic damage during high-light compared to low-light exposure (2006), Plant J., 48, 499-510.
[Yang 2013a] Yang, Z.; Sheng-Gang, Y.; Yan-Ping, L.; Ying, T.; Ge-Fei, H.; Qiong-You, W.; Zhen, X.; Guang-Fu, Y. Design and synthesis of 1-(benzothiazol-5-yl)-1H-1,2,4-triazol-5-ones as protoporphyrinogen oxidase inhibitors (2013), Bioorg. Med. Chem., 21, 3245-3255.
[Hao 2013a] Hao, G.F.; Tan, Y.; Yang, S.G.; Wang, Z.F.; Zhan, C.G.; Xi, Z.; Yang, G.F. Computational and experimental insights into the mechanism of substrate recognition and feedback inhibition of protoporphyrinogen oxidase (2013), PLoS ONE, 8, e69198.
[Yang 2013b] Yang, S.; Hao, G.; Dayan, F.; Tranel, P.; Yang, G. Insight into the structural requirements of protoporphyrinogen oxidase inhibitors molecular docking and CoMFA of diphenyl ether, isoxazole phenyl, and pyrazole phenyl ether (2013), Chin. J. Chem., 31, 1153-1158 .
[Zuo 2016] Zuo, Y.; Wu, Q.; Su, S.W.; Niu, C.W.; Xi, Z.; Yang, G.F. Synthesis, herbicidal activity, and QSAR of novel N-benzothiazolyl-pyrimidine-2,4-diones as protoporphyrinogen oxidase inhibitors (2016), J. Agric. Food Chem., 64, 552-562 .
[Wang 2016] Wang, B.; Wen, X.; Xi, Z. Molecular simulations bring new insights into protoporphyrinogen IX oxidase/protoporphyrinogen IX interaction modes (2016), Mol. Inform., 35, 476-482 .
[Hao 2013b] Hao, G.F.; Tan, Y.; Yang, S.G.; Wang, Z.F.; Zhan, C.G.; Xi, Z.; Yang, G.F. Computational and experimental insights into the mechanism of substrate recognition and feedback inhibition of protoporphyrinogen oxidase (2013), PLoS ONE, 8, e69198 .
[Liang 2021] Liang, L.; Yu, S.; Li, Q.; Wang, X.; Wang, D.; Xi, Z. Design, synthesis, and molecular simulation studies of N-phenyltetrahydroquinazolinones as protoporphyrinogen IX oxidase inhibitors (2021), Bioorg. Med. Chem., 39, 116165 .
[Zhang 2020] Zhang, R.B.; Yu, S.Y.; Liang, L.; Ismail, I.; Wang, D.W.; Li, Y.H.; Xu, H.; Wen, X.; Xi, Z. Design, synthesis, and molecular mechanism studies of N-phenylisoxazoline-thiadiazolo[3,4-a]pyridazine hybrids as protoporphyrinogen IX oxidase inhibitors (2020), J. Agric. Food Chem., 68, 13672-13684 .
[Wang 2021b] Wang, D.W.; Liang, L.; Xue, Z.Y.; Yu, S.Y.; Zhang, R.B.; Wang, X.; Xu, H.; Wen, X.; Xi, Z. Discovery of N-phenylaminomethylthioacetylpyrimidine-2,4-diones as protoporphyrinogen IX oxidase inhibitors through a reaction intermediate derivation approach (2021), J. Agric. Food Chem., 69, 4081-4092 .